Dapansutrile (USAN/INN)
KEGG drug D10920

## Properties
Formula: C4H7NO2S
Exact mass: 133.0197
Mol weight: 133.17

## Efficacy
Analgesic, Anti-inflammatory

## Cross-references
CAS: 54863-37-5
PubChem: 342581777
